Organism: Bacillus subtilis 168
Source: SubtiWiki

Genes in order:
1. gpr (BSU_25540): germination protease (degradation of SASPs)
2. spoIIP (BSU_25530): cell wall hydrolase

Sigma factor: sigF, sigG
Repressed by: spoVT

Operon: gpr to spoIIP operon
